FGF18
Organism: Homo sapiens
Identifier: O76093
Protein name: Fibroblast growth factor 18

Regulation collected from pathway and interaction resources:
FGFR1 (Fibroblast growth factor receptor 1) acts on FGF18 [CellCall, HPRD, PhosphoPoint, Wang; PMID 10751172]
FGFR2 (Fibroblast growth factor receptor 2) acts on FGF18 [CellCall, HPRD, PhosphoPoint, Wang; PMID 10751172]
FGFR3 (Fibroblast growth factor receptor 3) acts on FGF18 [CellCall, HPRD, PhosphoPoint, Wang; PMID 10751172]
FGFR4 (Fibroblast growth factor receptor 4) acts on FGF18 [CellCall, HPRD, PhosphoPoint, Wang; PMID 10751172]
Signalling regulators without a cited paper, each inhibits FGF18: MAPK1, MAPK3, SRC [Wang]
CTNNB1 (Catenin beta-1) induces transcription of FGF18 [Pavlidis2021, TFactS; PMID 14559787, 17158875]
TCF7L2 (Transcription factor 7-like 2) induces transcription of FGF18 [HOCOMOCO, JASPAR, NTNU.Curated, Pavlidis2021, TFactS, DoRothEA confidence A; PMID 14559787, 17158875]
GLIS3 (Zinc finger protein GLIS3) induces transcription of FGF18 [ExTRI, NTNU.Curated; PMID 17488195]
LEF1 (Lymphoid enhancer-binding factor 1) induces transcription of FGF18 [NTNU.Curated; PMID 17158875]
RUNX2 (Runt-related transcription factor 2) induces transcription of FGF18 [ExTRI, NTNU.Curated, Pavlidis2021; PMID 17158875]

Intercellular roles and location: extracellular, intracellular, ligand, secreted
SignaLink pathways: Receptor tyrosine kinase